Retinoid cycle disease events

Organism: Homo sapiens
Source: Reactome R-HSA-2453864

The gene defects which cause diseases related to the retinoid cycle are described here (Travis et al. 2007, Palczewski 2010, Fletcher et al. 2011, den Hollander et al. 2008).
Evidence (PubMed): 20435355, 16968212, 21377628, 18632300

Parent pathway: Diseases associated with visual transduction
Contains the pathways:
- Defective visual phototransduction due to OPN1MW loss of function
- Defective visual phototransduction due to RDH5 loss of function
- Defective visual phototransduction due to ABCA4 loss of function
- Defective visual phototransduction due to RDH12 loss of function
- Defective visual phototransduction due to OPN1SW loss of function
- Defective visual phototransduction due to OPN1LW loss of function
- Biosynthesis of A2E, implicated in retinal degradation
- Defective visual phototransduction due to LRAT loss of function
- Defective visual phototransduction due to STRA6 loss of function

Genes (sub-pathways included) (13): ABCA4, LRAT, NAPEPLD, OPN1LW, OPN1MW, OPN1SW, RBP1, RBP4, RDH12, RDH5, RLBP1, STRA6, TTR